GABRA3 protein (gene GABRA3, UniProt Q0II82, BMDBP01860)

Organism: Bos taurus
Type: enzyme
General function: Involved in extracellular ligand-gated ion channel acti

Associated metabolites:
Chlorine